Reactions and enzymes of one metabolic pathway
1. [glycerolipid]-(4Z,7Z,10Z,13Z,16Z,19Z)-docosahexaenoate + H2O = (4Z,7Z,10Z,13Z,16Z,19Z)-docosahexaenoate + glycerolipid + H+
   enzyme: phospholipase A2 (EC 3.1.1.4) [Homo sapiens ABHD3, PLA2G1B, PLA2G4A, PLA2G4B, PLA2G4C, PLA2G4D, PLA2G4E, PLA2G4F, PLA2G3, PLA2G5, PLA2G2A, PLA2G2D; Mus musculus Abhd3, Pla2g1b, Pla2g4a, Pla2g4b, Pla2g4c, Pla2g4d, Pla2g4e, Pla2g4f, Pla2g3, Pla2g5, Pla2g2a, Pla2g2c; Saccharomyces cerevisiae S288C LPL1; Escherichia coli K-12 pldA; Arabidopsis thaliana PLA2-ALPHA, PLA2-BETA, PLA2-GAMMA, PLA2-DELTA]
   note: natural substrates
   ids: MetaCyc RXN-16138
2. (17S)-HpDHA + glutathione = 17(S)-HDoHE + glutathione disulfide + H2O
   enzyme: phospholipid-hydroperoxide glutathione peroxidase (EC 1.11.1.12) [Homo sapiens GPX1, GPX2, GPX4, GSTA1, GSTA2; Mus musculus Gpx1, Gpx2, Gpx4, Gsta1, Gsta2; Arabidopsis thaliana GPX1, GPX6]
   note: natural substrates
   ids: MetaCyc RXN-16206
3. (4Z,7Z,10Z,13Z,16Z,19Z)-docosahexaenoate + dioxygen = (17S)-HpDHA
   enzyme: arachidonate 15-lipoxygenase (EC 1.13.11.33) [Homo sapiens ALOX12, ALOX15, ALOX15B; Mus musculus Alox12, Alox15]
   note: natural substrates
   ids: MetaCyc RXN66-510
4. 17(S)-HDoHE + dioxygen = (7S,17S)-17-hydroxy-7-hydroperoxydocosahexaenoate
   enzyme: arachidonate 5-lipoxygenase (EC 1.13.11.34) [Homo sapiens ALOX5; Mus musculus Alox5]
   note: natural substrates
   ids: MetaCyc RXN66-511
5. 17(S)-HDoHE + dioxygen = (4S,17S)-17-hydroxy-4-hydroperoxydocosahexaenoate
   enzyme: arachidonate 5-lipoxygenase (EC 1.13.11.34) [Homo sapiens ALOX5; Mus musculus Alox5]
   note: natural substrates
   ids: MetaCyc RXN66-512
6. (7S,17S)-17-hydroxy-7-hydroperoxydocosahexaenoate = (7S,8S)-epoxy-resolvin + H2O
   enzyme: arachidonate 5-lipoxygenase (EC 1.13.11.34) [Homo sapiens ALOX5; Mus musculus Alox5]
   note: natural substrates
   ids: MetaCyc RXN66-514
7. (4S,17S)-17-hydroxy-4-hydroperoxydocosahexaenoate = 4(5)-epoxy-17S-hydroxy-docosahexaenoate + H2O
   enzyme: arachidonate 5-lipoxygenase (EC 1.13.11.34) [Homo sapiens ALOX5; Mus musculus Alox5]
   note: natural substrates
   ids: MetaCyc RXN66-513
8. (7S,8S)-epoxy-resolvin + H2O = resolvin D1
   enzyme:  (EC 3.3.2)
   note: natural substrates
   ids: MetaCyc RXN66-515
9. (7S,8S)-epoxy-resolvin + H2O = resolvin D2
   enzyme:  (EC 3.3.2)
   note: natural substrates
   ids: MetaCyc RXN66-516
10. 4(5)-epoxy-17S-hydroxy-docosahexaenoate + H2O = resolvin D3
   enzyme:  (EC 3.3.2)
   note: natural substrates
   ids: MetaCyc RXN66-518
11. 4(5)-epoxy-17S-hydroxy-docosahexaenoate + H2O = resolvin D4
   enzyme:  (EC 3.3.2)
   note: natural substrates
   ids: MetaCyc RXN66-519
Gene names in square brackets are Swiss-Prot proteins with that EC number.

Pathway: resolvin D biosynthesis (MetaCyc pathway; reactions matched in BKMS-react)